Methionine metabolism in an organism that the file does not name
Subsystem of OptFlux repository model iFF708, a genome-scale metabolic model of an organism that the file does not name. It holds 12 reactions.

1. O-acetylhomoserine sulfhydrylase (MET17_1)
   O-acetyl-L-homoserine + methanethiol -> acetate + L-methionine  (cytosol)

2. S-adenosylmethionine synthetase 2 (SAM2)
   ATP + L-methionine -> S-adenosyl-L-methionine + diphosphate + phosphate  (cytosol)

3. Diphthine synthase (DPH5)
   S-adenosyl-L-methionine + 2-(3-amino-3-carboxypropyl)-L-histidine -> S-adenosyl-L-homocysteine + 2-[3-carboxy-3-(methylammonio)propyl]-L-histidine  (cytosol)

4. Adenosylhomocysteinase (SAH1)
   S-adenosyl-L-homocysteine -> homocysteine + adenosine  (cytosol)

5. Methionine synthase (U47_)
   homocysteine + 5-methyltetrahydrofolate -> L-methionine + tetrahydrofolate  (cytosol)

6. S-adenosylmethionine synthetase 1 (SAM1)
   ATP + L-methionine -> S-adenosyl-L-methionine + diphosphate + phosphate  (cytosol)

7. 5-methyltetrahydropteroyltriglutamate--homocysteine methyltransferase (MET6)
   homocysteine + 5-methyltetrahydropteroyltri-L-glutamate -> tetrahydropteroyltri-L-glutamate + L-methionine  (cytosol)

8. O-acetylserine sulfhydrylase (MET17_2)
   O-acetyl-L-homoserine + H2S -> acetate + homocysteine  (cytosol)

9. O-acetylserine sulfhydrylase (MET17_3)
   O-acetyl-L-homoserine + H2S -> acetate + homocysteine  (cytosol)

10. Putative cystathionine beta-lyase (IRC7)
   L-cystathionine -> homocysteine + pyruvate + NH3  (cytosol)

11. Cystathionine gamma-lyase (CYS3)
   L-cystathionine -> 2-oxobutanoate + L-cysteine + NH3  (cytosol)

12. O-succinylhomoserine (thiol)-lyase (YML082W)
   O-succinyl-L-homoserine <-> 2-oxobutanoate + succinate + NH3  (cytosol)